PTEN Negatively Regulates MAPK Signaling during Caenorhabditis elegans Vulval Development
PTEN Negatively Regulates MAPK Signaling during Caenorhabditis elegans Vulval Development. Itay Nakdimon, et al. PLoS Genet. 2012 Aug;8(8):e1002881. PMC3420937, F6

Activation of LET-60 RAS in the VPCs causes phosphorylated MPK-1 to enter the nucleus where it phosphorylates transcription factors such as LIN-1 ETS, which represses 1° fate-specific gene expression. The insulin signaling pathway interacts with the RAS/MAPK pathway at several levels. Firstly, DAF-2 InsR activation enhances RAS/MAPK signaling by stimulating the PI3K AGE-1, which positively regulates RAS/MAPK signaling via increased PIP3 production. In addition, DAF-2 signaling activates the RAS/MAPK signaling independently of AGE-1, possibly by recruiting SEM-5 to the plasma membrane. DAF-18 PTEN inhibits RAS/MAPK signaling in two distinct manners; by dephosphorylating PIP3 and by negatively regulating MAPK activation.

Possible Caenorhabditis elegans genes, matched automatically to the figure's text: let-23, daf-2, sem-5, daf-18, sos-1, age-1, let-60, akt-1, daf-16, lin-45, mek-2, mpk-1, lin-1
Possible Homo sapiens genes, matched automatically to the figure's text: EGFR, INSR, GRB2, PTEN, AKT1
